A drug

## Properties
  Formula: C26H40O5
  Exact mass: 432.2876
  Mol weight: 432.59

## Efficacy
  Antiglaucoma, Prostaglandin F receptor agonist

## Diseases
  Open-angle glaucoma

## Targets
  PTGFR

## Pathways of the targets
  Calcium signaling pathway (hsa04020)
  Neuroactive ligand-receptor interaction (hsa04080)

## Class
  Hormonal agent
  DG01961  Prostaglandin derivative
  DG01960  Prostaglandin F derivative
  Ophthalmic agent
  DG03201  Intraocular pressure lowering agent

Name of this drug: Latanoprost (JAN/USP/INN)
KEGG drug D00356
Also called: Xalatan (TN)

## Classification
  Anatomical Therapeutic Chemical (ATC) classification > S SENSORY ORGANS > S01 OPHTHALMOLOGICALS > S01E ANTIGLAUCOMA PREPARATIONS AND MIOTICS > S01EE Prostaglandin analogues > S01EE01 Latanoprost
  USP drug classification > Ophthalmic Agents > Intraocular Pressure Lowering Agents > Prostaglandin and Prostamide Analogs, Ophthalmic > Latanoprost
  Therapeutic category of drugs in Japan > 1  Agents affecting nervous system and sensory organs > 13  Agents affecting sensory organs > 131  Ophthalmic agents > 1319  Others
  Drug groups > Hormonal agent > DG01961  Prostaglandin derivative > DG01960  Prostaglandin F derivative
  Drug groups > Ophthalmic agent > DG03201  Intraocular pressure lowering agent
  Target-based classification of drugs > G Protein-coupled receptors > Rhodopsin family > Prostaglandin > PTGFR

## Comment
  Therapeutic category: 1319
  ATC code: S01EE01
  Product: D00356<JP/US>
  Product (mixture): D07505<JP> D10804<JP> D11558<US>

## Cross-references
  CAS: 130209-82-4
  PubChem: 7847422
  ChEBI: 6384
  LigandBox: D00356
  J-GLOBAL: J458.015J
